Transcription factor: Mtf1 (metal response element binding transcription factor 1)
Species: Mus musculus
Database: TRRUST v2
Content: regulatory links found by sentence-based text mining and checked by hand

Activated targets (3):
- Ep300 (E1A binding protein p300): PMID 18458062
- Mt1 (metallothionein 1): PMID 10605938, 11230134, 14998373, 8824273, 11213479, 12764133, 15142038, 16847313, 18337454, 18458062, 18605988
- Pgf (placental growth factor): PMID 15318808

Repressed targets (2):
- Selenow (selenoprotein W): PMID 16221973
- Slc39a10 (solute carrier family 39 (zinc transporter), member 10): PMID 16221973, 21738690

Targets, direction not stated (1):
- Dnmt1 (DNA methyltransferase 1): PMID 22362755
